An enzyme class
Reactions measured:
- H2O + N-Substituted aminoacyl-tRNA <-> tRNA + N-Substituted amino acid

EC 3.1.1.29, aminoacyl-tRNA hydrolase (SABIO-RK enzyme)
Other names: aminoacyl-tRNA aminoacylhydrolase; aminoacyl-transfer ribonucleate hydrolase; N-substituted aminoacyl transfer RNA hydrolase; peptidyl-tRNA hydrolase
Class: Hydrolases > Acting on ester bonds > Carboxylic ester hydrolases